Sf3a2 (MGI:MGI:104912)
GO-CAM causal activity model. Organism: Mus musculus.

Annotated activities:
- Sf3a2 acts causally upstream of or within RNA splicing, via transesterification reactions [author statement supported by traceable reference: PMID 11602354]
- Sf3a2 acts causally upstream of or within mRNA splicing, via spliceosome [author statement supported by traceable reference: PMID 11602354]
- Sf3a2 has protein binding; input Rag1 [physical interaction: PMID 19324890]
Other statements:
- Sf3a2 (located in nucleus) [sequence similarity: PMID 18559850]